Organism: Homo sapiens
Location: Cell membrane; Multi-pass membrane protein (Potential); Cell projection; lamellipodium
General function: Involved in metal ion transmembrane transporter activity
Specific function: May mediate cellular uptake of nontransferrin-bound iron (By similarity). Broad-scope metal ion transporter with a preference for zinc uptake.
Domains: Zip (PF02535)

Associated metabolites
Fe2+

Gene Ontology
Biological process: zinc ion transmembrane import; cellular zinc ion homeostasis
Cellular component: lamellipodium; Golgi apparatus; integral to plasma membrane; endoplasmic reticulum
Component: cell part; membrane
Function: transporter activity; metal ion transmembrane transporter activity; cation transmembrane transporter activity; ion transmembrane transporter activity; substrate-specific transmembrane transporter activity; transmembrane transporter activity
Molecular function: zinc ion transmembrane transporter activity; ferrous iron transmembrane transporter activity
Process: transmembrane transport; metal ion transport; cation transport; ion transport; transport; establishment of localization

References
PMID 19159218, PMID 19349973, PMID 14702039, PMID 15489334, PMID 16421571, PMID 7584044, PMID 12659941, PMID 15642354

Protein: Zinc transporter ZIP14 (gene SLC39A14, UniProt Q15043, HMDBP08690, locus 8p21.3); also called LIV-1 subfamily of ZIP zinc transporter 4, LZT-Hs4, Solute carrier family 39 member 14, ZIP-14, Zrt- and Irt-like protein 14